CAPN14 (Homo sapiens): relations recorded in Comparative Toxicogenomics Database

CAPN14 is affected by 4,4'-sulfonyldiphenol [PMID 31601247]; Aflatoxin B2 alpha [PMID 30157460]; benzo[a]pyrene [PMID 27901495]; bis(2-ethylhexyl) phthalate [PMID 31163220]; lead(0) [PMID 19921347]; nickel atom [PMID 24768652, 25583101]; sodium dodecyl sulfate [PMID 31734321].